# Prenylated Rab Acceptor Protein 1 (PRA1)
Organism: Homo sapiens
Source: TCDB, family

Members (3):
- A6NP52, ARL6IP5, RABAC1